Cytochrome b (UniProt Q3S268, BMDBP01555)

Organism: Bos taurus
Type: enzyme
General function: Energy production and conversion
Specific function: Component of the ubiquinol-cytochrome c reductase complex (complex III or cytochrome b-c1 complex) that is part of the mitochondrial respiratory chain. The b-c1 complex mediates electron transfer from ubiquinol to cytochrome c. Contributes to the generation of a proton gradient across the mitochondrial membrane that is then used for ATP synthesis.

Associated metabolites
Heme